protoapigenone
Homo sapiens, Comparative Toxicogenomics Database, MeSH C524112

Protoapigenone analog results in decreased expression of protein:
- ABCB1, ABCG2, BMI1, PROM1, RELA (PMID 32673656)

Protoapigenone analog results in increased expression of protein modified form:
- BCL2L1 (PMID 32673656)

Protoapigenone analog results in increased cleavage of protein:
- CASP3 (PMID 32673656)

Protoapigenone analog results in decreased expression of mRNA:
- PROM1 (PMID 32673656)

Effects on cell and tissue processes:
- protoapigenone analog results in decreased activation of protein kinase B activity, in Urothelium, Cell Line, Tumor (PMID 32673656)
- protoapigenone analog results in decreased cell aggregation, in Urothelium, Cell Line, Tumor, Neoplastic Stem Cells, Spheroids, Cellular (PMID 32673656)
- protoapigenone analog results in increased negative regulation of cell population proliferation, in Urothelium, Cell Line, Tumor (PMID 32673656)
- protoapigenone analog results in increased negative regulation of mitotic cell cycle, in Urothelium, Cell Line, Tumor (PMID 32673656)
- protoapigenone analog results in increased negative regulation of stem cell population maintenance, in Urothelium, Cell Line, Tumor, Neoplastic Stem Cells (PMID 32673656)
- protoapigenone analog results in increased positive regulation of apoptotic process, in Urothelium, Cell Line, Tumor (PMID 32673656)
